microRNA: hsa-miR-1273h-5p
Species: Mus musculus
Database: miRTarBase
Content: experimentally tested microRNA to target interactions; genes are those of the organism named

Weak evidence from HITS-CLIP聽, PMID 24038734 (1):
- Slc35e2 (solute carrier family 35, member E2)
